Plasma membrane ATPase 2 (PMA2, YPL036W, UniProt P19657); also called Proton pump 2

Organism: Saccharomyces cerevisiae S288C
EC: 7.1.2.1
Location: Cell membrane; Multi-pass membrane protein
General function: Involved in nucleotide binding
Specific function: The plasma membrane ATPase of plants and fungi is a hydrogen ion pump. The proton gradient it generates drives the active transport of nutrients by H(+)-symport. The resulting external acidification and/or internal alkinization may mediate growth responses

Pathways:
Oxidative phosphorylation (PW002461); Oxidative phosphorylation (ec00190)

Metabolites:
Adenosine triphosphate; hydron; water; phosphate; ADP

Gene Ontology:
Component: cell part; membrane; membrane part; intrinsic to membrane; integral to membrane
Function: hydrolase activity, acting on acid anhydrides; binding; hydrolase activity, acting on acid anhydrides, catalyzing transmembrane movement of substances; catalytic activity; nucleoside binding; purine nucleoside binding; adenyl nucleotide binding; adenyl ribonucleotide binding; ATP binding; hydrolase activity, acting on acid anhydrides, in phosphorus-containing anhydrides; transporter activity; pyrophosphatase activity; transmembrane transporter activity; nucleoside-triphosphatase activity; ATPase activity; hydrolase activity; substrate-specific transmembrane transporter activity; ion transmembrane transporter activity; ATPase activity, coupled to transmembrane movement of ions; ATPase activity, coupled to transmembrane movement of ions, phosphorylative mechanism
Process: cation transport; metabolic process; purine nucleoside triphosphate biosynthetic process; purine ribonucleoside triphosphate biosynthetic process; ATP biosynthetic process; nitrogen compound metabolic process; establishment of localization; cellular nitrogen compound metabolic process; transport; nucleobase, nucleoside, nucleotide and nucleic acid metabolic process; nucleobase, nucleoside and nucleotide metabolic process; nucleoside phosphate metabolic process; ion transport; nucleotide metabolic process; purine nucleotide metabolic process; purine nucleotide biosynthetic process

References:
PMID 2904437, PMID 9169875, PMID 11875433, PMID 16847258, PMID 17287358